Caption: Loss of negative feedback contributes to resistance to Raf and MEK1/2 inhibitors. Raf or MEK1/2 inhibition (1) results in lower levels of negative feedback to upstream components (2). As a result, the cell is returned to an RTK signalling-competent state, where Ras and other upstream factors are able to respond to signal activation (3). Therefore, signal flux is increased (4), promoting higher ERK1/2 activity and requiring higher inhibitor doses. The increased Ras activity can also activate parallel pathways, such as the PI3K/Akt pathway (5). In addition, loss of negative feedback leads to the de-repression of other RTK receptors (6), allowing different growth factors to activate downstream signalling pathways. Activation of the PI3K/Akt pathway can promote cell survival (7) and reduce the dependency of the tumour on ERK1/2 signalling, likely contributing to the acquired resistance to Raf and MEK1/2 inhibitors
Paper: Negative feedback regulation of the ERK1/2 MAPK pathway. David Lake, et al. Cell Mol Life Sci. 2016;73(23):4397-4413. PMC5075022, F3
Pathway figure: Loss of negative feedback contributes to resistance to Raf and MEK1/2 inhibitors
